MNXR133003: indolepyruvate decarboxylase

Reaction: 4-ethylbenzaldehyde + CO2 = 4-Ethylbenzoylformic acid
Not balanced or not checked.
EC numbers: 4.1.1.74 (indolepyruvate decarboxylase)

The same reaction in each source database:
- SABIO-RK 6859: 4-Ethylbenzoylformic acid = CO2 + 4-Ethylbenzaldehyde
